FimX FimX .New product name confidence: Class 1 (protein function experimentally demonstrated in P (fimX, PA4959); also called fimX

Organism: Pseudomonas aeruginosa PAO1
Location: Cytoplasmic Membrane
General function: phosphorelay signal transduction system, regulation of transcription, DNA-templated, signal transduction
Specific function: signal transducer activity